Kif23 (MGI:MGI:1919069)
GO-CAM causal activity model. Organism: Mus musculus.

Other statements:
- Kif23 (located in centrosome) [GO_REF:0000008]
- Kif23 (located in intercellular bridge (part of spermatocyte; part of testis)) [PMID 20186884]
- Kif23 (located in midbody) [GO_REF:0000008]